Candidate Homo sapiens genes, from OCR of the figure and alias matching: EGFR, TIMP3, IGF1, SRC, PELP1, PAG1, CDK6, BCL2, CYP24A1, HOXB1, FOXA1, MIR342, HOXA1, ZEB1, KDM3A
Candidate Mus musculus genes, from OCR of the figure and alias matching: Egfr, Timp3, Igf1, Src, Pelp1, Pag1, ras, Cdk6, Pik3cd, Pik3r2, Pik3ca, Bcl2, Cyp24a1, H3, Hoxb1, Foxa1, Mir342, Hoxa1, Zeb1, Kdm3a

Caption: Overview of the possible involvement of candidate microRNAs in tamoxifen resistance pathways, based on the present literature search and IPA analysis. MicroRNAs miR-10a, -26a, -30c, -126, -210, -342-5p and -519a and their direct (pink lines) or indirect (dotted lines) targets. BCL2: B-cell CLL/lymphoma 2; CDK6: cyclin-dependent kinase 6; CYP24A1: cytochrome P450, family 24, subfamily A, polypeptide 1; IGF1: insulin-like growth factor 1; FOXA1: forkhead box A1; HOXA1: homeobox A1; HOXB1: homeobox B1; Hsp90: heat-shock protein 90. KDM3A: lysine (K)-specific demethylase 3A. PAG1: phosphoprotein membrane anchor with glycosphingolipid microdomains 1; PI3K: phosphoinositide 3-kinase; PIK3CA: phosphatidylinositol-4,5-bisphosphate 3-kinase, catalytic subunit alpha; PIK3CD: phosphatidylinositol-4,5-bisphosphate 3-kinase, catalytic subunit delta; PIK3R2: phosphoinositide-3-kinase, regulatory subunit 2 (beta); RB1: retinoblastoma 1; TIMP3: TIMP metallopeptidase inhibitor 3; ZEB1: zinc finger E-box binding homeobox 1. Black arrow: normal pathway. Blue arrow: tamoxifen pathway. Crossed arrow: disrupted pathway. Pink inhibition arrow: direct inhibition by miRNA. Dotted pink inhibition arrow: indirect inhibition by miRNA.
Paper: The Role of MicroRNAs as Predictors of Response to Tamoxifen Treatment in Breast Cancer Patients. Nina G. Egeland, et al. Int J Mol Sci. 2015 Oct;16(10):24243-24275. PMC4632748, F7
Pathway figure: Possible involvement of candidate microRNAs in tamoxifen resistance pathways, based on the present literature search and IPA analysis
